Isopentenyl-AMP (cpd02870) in ModelSEED biochemistry

formula C15H20N5O7P, charge -2, mass 414.0; SMILES CC(C)=CCNc1ncnc2c1ncn2[C@@H]1O[C@H](COP(=O)([O-])[O-])[C@@H](O)[C@H]1O; InChIKey DUISZFLWBAPRBR-SDBHATRESA-L

Synonyms: N6-(dimethylallyl)adenosine 5'-phosphate; N6-prenyladenosine 5'-phosphate; N(6)-(dimethylallyl)adenosine 5'-phosphate; N(6)-(dimethylallyl)adenosine 5'-phosphate dianion; N-(3-methylbut-2-en-1-yl)-5'-O-phosphonatoadenosine; N6-(Dimethylallyl)adenosine 5'-phosphate; N6-(delta2-Isopentenyl)-adenosine 5'-monophosphate; N6-(delta2-isopentenyl)-adenosine 5'-monophosphate

KEGG C04713; MetaCyc CPD-4205; ChEBI 57526

Formed in:
- AMP + DMAPP => PPi + Isopentenyl-AMP (rxn02836, EC 2.5.1.27)
- H2O + Isopentenyl-ADP => Phosphate + 2 H+ + Isopentenyl-AMP (rxn07851)
- Isopentenyl-ADP => Phosphate + Isopentenyl-AMP (rxn30833)
Consumed in:
- H2O + NADPH + Isopentenyl-AMP <=> NADP + 2 H+ + trans-Zeatin riboside monoiphosphate (rxn07844)
- H2O + Isopentenyl-AMP => Phosphate + Isopentenyl adenosine (rxn07858)
- H2O + NADPH + Isopentenyl-AMP => NADP + 3 H+ + trans-Zeatin riboside monophosphate (rxn11693)
- O2 + Isopentenyl-AMP + Reduced flavoprotein <=> H2O + Oxidized flavoprotein + trans-Zeatin riboside monophosphate (rxn15714)
- H2O + Isopentenyl-AMP <=> ribose-5-phosphate + N6-Dimethylallyladenine (rxn23924, EC 3.2.2.-)
- NADPH + Isopentenyl-AMP => NADP + trans-Zeatin riboside monophosphate (rxn30830)
- Isopentenyl-AMP => Phosphate + Indolepyruvate (rxn30835)
- O2 + Isopentenyl-AMP + Reduced flavin <=> H2O + H+ + Flavin + trans-Zeatin riboside monophosphate (rxn41453)
- NADPH + O2 + H+ + Isopentenyl-AMP => H2O + NADP + trans-Zeatin riboside monophosphate (rxn52514)